Relations of Homo sapiens SYAP1 in Comparative Toxicogenomics Database, through Pathway Commons
Pathway Commons computed the links between genes from records about chemicals. Many just mean that two genes share a chemical or a treatment in the cited papers.

SYAP1 has its expression controlled by ESR1 [PMID 20884965].
SYAP1 has its state changed by AQP7 [PMID 11972053, 32406909]; AQP9 [PMID 11972053, 19341753, 32406909]; AS3MT [PMID 28537708, 32406909]; CTSL [PMID 23968587, 32406909]; GSTO1 [PMID 16930657, 32406909]; OGA; PNP [PMID 12928150, 19248796, 32406909]; SLCO1B1 [PMID 16479312, 32406909].
SYAP1 is affected by Bisphenol B [PMID 34186270]; FR900359 [PMID 37730182]; Lactic Acid [PMID 30851411]; aflatoxin B1 [PMID 27153756]; arsenite(3-) [PMID 32406909]; caffeine [PMID 35688186]; coumarin [PMID 35688186]; doxorubicin [PMID 29803840]; enzyme inhibitor [PMID 23301498]; genistein [PMID 20884965]; hydrogen peroxide [PMID 21179406]; ivermectin [PMID 32959892]; paracetamol [PMID 22230336, 33387578]; sodium arsenite [PMID 30528433]; testosterone [PMID 33359661]; valproic acid [PMID 21427059, 28001369, 29154799].
SYAP1 is in a complex with G3BP1.